Operon: argW
Species: Escherichia coli K-12 MG1655
Database: RegulonDB 14.5
Location: 2466309-2466383, forward strand
Promoter sequences: the transcription start is the capital letter

Genes in order:
1. argW (b2348): tRNA-Arg(CCU)

Transcription units:
- argW, from promoter argWp (sigma70), start -1 from argW, sequence agcaatcgagcggcagcgtacttaccccgcactccattagcgggtatactcatgccgcatTgtcctcttagttaaatggat; activated by Fis. Weak evidence.
